Enzyme: glutathionylspermidine synthase
EC 6.3.1.8
Class: Ligases > Forming carbon-nitrogen bonds > Acid-D-ammonia (or amine) ligases (amide synthases)
Systematic name: gamma-L-glutamyl-L-cysteinyl-glycine:spermidine ligase (ADP-forming) [spermidine is numbered so that atom N-1 is in the amino group of the aminopropyl part of the molecule]
Also called: glutathione:spermidine ligase (ADP-forming)

Reaction
  glutathione + spermidine + ATP = glutathionylspermidine + ADP + phosphate

Reactions in KEGG
  ATP + Glutathione + Spermidine <=> ADP + Orthophosphate + Glutathionylspermidine (R01917)

Substrates
  glutathione; spermidine; ATP

Products
  glutathionylspermidine; ADP; phosphate

Pathways
  Glutathione metabolism (map00480)
  Metabolic pathways (map01100)

Comment
  Requires magnesium ions. Involved in the synthesis of trypanothione in trypanosomatids. The enzyme from Escherichia coli is bifunctional and also catalyses the glutathionylspermidine amidase (EC 3.5.1.78) reaction, resulting in a net hydrolysis of ATP.

Orthologs
  glutathionylspermidine amidase/synthetase (gsp, K01460): E. coli gss
  glutathionylspermidine synthase (GSP, K01917)

History
  EC 6.3.1.8 created 1999

References
  Smith K et al. Purification of glutathionylspermidine and trypanothione synthetases from Crithidia fasciculata. Protein Sci 1:874-83 (1992) PMID:1304372
  Bollinger JM Jr et al. Glutathionylspermidine metabolism in Escherichia coli. Purification, cloning, overproduction, and characterization of a bifunctional glutathionylspermidine synthetase/amidase. J Biol Chem 270:14031-41 (1995) PMID:7775463
